Caption: Biotherapeutic approaches in osteoarthritis: stem cell therapy, gene therapy, and EV therapy. (A) Pathways of ROS‐driven apoptotic responses include: ROS negatively regulate cellular FLICE‐inhibitory protein (c‐FLIP) by enhancing its proteasomal degradation, and ROS triggers the release of Cyt‐c through VDAC‐ and ANT‐dependent mitochondrial permeability transition. Reproduced with permission from Ref. [152], Copyright 2017, Elsevier. (B) Histone methylation and demethylation in OA. Reproduced with permission from Ref. [173], Copyright 2023, The authors. (C) The action mechanisms of Mesenchymal Stem Cells (MSCs) therapy in OA. The MSCs isolated from multiple sources elicit functional recovery in OA conditions following transplantation (mainly by intra‐articular route) through immunomodulation, differentiation to chondrocyte (partially), and enhancing chondrocyte proliferation. Reproduced with permission from Ref. [236], Copyright 2023, Wiley. (D) Modulation of MSC‐EVs for OA therapies. Different MSC‐EVs promote proliferation and migration and inhibiting the apoptosis of chondrocytes. Reproduced with permission from Ref. [244], Copyright 2023, Elsevier. (E) Overview of osteoarthritis gene therapy targets, vectors, delivery methods, and treatment processes. Commonly used genes include transcription factors, growth factors, inflammation‐associated cytokines, and noncoding RNAs. Delivery vectors consist of viral vectors (including adenovirus, adeno‐associated virus, γ‐retrovirus, and lentivirus) and non‐viral vectors (including plasmids, exosomes, nanoparticles). Reproduced with permission from Ref. [259], Copyright 2023, Oxford University Press
Paper: Osteoarthritis: Mechanisms and Therapeutic Advances. Wei Liu, et al. MedComm (2020). 2025 Aug;6(8). PMC12314552, F6
Pathway figure: Biotherapeutic approaches in osteoarthritis: stem cell therapy, gene therapy, and EV therapy
